MNXR199046: D-alanine--poly(phosphoribitol) ligase

Reaction: D-alanine (MNXM1105731) + alpha-O-GlcNAcylated WTA (MNXM1566025) + ATP (MNXM3) = diphosphate (MNXM11) + G13175 (MNXM1566026) + AMP (MNXM728294)
Not balanced or not checked.
Compounds:
- D-alanine (MNXM1105731; chebi:57416), C3H7NO2, charge 0, SMILES C[C@@H]([NH3+])C(=O)[O-]
- alpha-O-GlcNAcylated WTA (MNXM1566025; keggG:G13174)
- ATP (MNXM3; chebi:30616), C10H12N5O13P3, charge -4, SMILES NC1=NC=NC2=C1N=CN2[C@@H]1O[C@H](COP(=O)([O-])OP(=O)([O-])OP(=O)([O-])[O-])[C@@H](O)[C@H]1O
- diphosphate (MNXM11; chebi:33019), HO7P2, charge -3, SMILES [H]OP(=O)([O-])OP(=O)([O-])[O-]
- G13175 (MNXM1566026; keggG:G13175)
- AMP (MNXM728294; chebi:456215), C10H12N5O7P, charge -2, SMILES NC1=NC=NC2=C1N=CN2[C@@H]1O[C@H](COP(=O)([O-])[O-])[C@@H](O)[C@H]1O
EC numbers: 6.1.1.13 (D-alanine--poly(phosphoribitol) ligase)

The same reaction in each source database:
- KEGG R12871: ATP + D-Alanine + alpha-O-GlcNAcylated WTA <=> AMP + Diphosphate + G13175
